# ROCK1 (Rho associated coiled-coil containing protein kinase 1)

Organism: Homo sapiens
Source: Phospho.ELM

Substrates and sites (9):
- PTEN (phosphatase and tensin homolog): S229 QLKVKIYSSNSGPTRREDKFM; T232 VKIYSSNSGPTRREDKFMYFE; PMID 15793569
- GFAP (glial fibrillary acidic protein): T7 MERRRITSAARRSYVSS; S13 RRRITSAARRSYVSSGEMMVG; S38 GRRLGPGTRLSLARMPPPLPT; PMID 9099667, 12686604
- PTK2 (protein tyrosine kinase 2): S732 SPRSSEGFYPSPQHMVQTNHY; PMID 16760434
- SOX9 (SRY-box transcription factor 9): S181 DYKYQPRRRKSVKNGQAEAEE; PMID 20039424
- PPP1R12A (protein phosphatase 1 regulatory subunit 12A): T696 SRQARQSRRSTQGVTLTDLQE; PMID 11384979, 11719507
- ADD1 (adducin 1): T445 HSFQKQQREKTRWLNSGRGDE; PMID 10209029
- VIM (vimentin): S72 ATRSSAVRLRSSVPGVRLLQD; PMID 9565595
- EZR (ezrin): T567 NMRQGRDKYKTLRQIRQGNTK; PMID 10970850, 19255442, 19386264
- MYL12A (myosin light chain 12A): T18 TKTKKRPQRATSNVFAMFDQS; S19 KTKKRPQRATSNVFAMFDQSQ; PMID 12185584
